EC 3.2.1.21: beta-glucosidase (BRENDA) (part 32 of 32)
Reaction: Hydrolysis of terminal, non-reducing beta-D-glucosyl residues with release of beta-D-glucose

Protein in Reticulitermes kanmonensis / Reticulitermes speratus: studied in [Matsuura 2009]
Natural substrates and products in Reticulitermes kanmonensis / Reticulitermes speratus: the termite egg-recognition pheromone consists of beta-glucosidase and lysozyme. Both enzymes are major salivary compounds and also produced in eggs [Matsuura 2009]
Substrates and products in Reticulitermes kanmonensis / Reticulitermes speratus: 4-nitrophenyl beta-D-glucopyranoside + H2O -> 4-nitrophenol + beta-D-glucose [Matsuura 2009]
Source tissue in Reticulitermes kanmonensis / Reticulitermes speratus: egg (the termite egg-recognition pheromone consists of beta-glucosidase and lysozyme) [Matsuura 2009]; salivary gland (both beta-glucosidase and lysozyme are major salivary compounds) [Matsuura 2009]

Protein in Mucor indicus / Mucor janssenii / Mucor lusitanicus / Mucor microsporus / Mucor minutus / Mucor nederlandicus / Mucor psychrophilus / Mucor racemosus f. sphaerosporus / Mucor strictus / Mucor zonatus / Rhizomucor pusillus / Rhizopus microsporus var. rhizopodiformis: studied in [Tako 2010]
Substrates and products in Mucor indicus / Mucor janssenii / Mucor lusitanicus / Mucor microsporus / Mucor minutus / Mucor nederlandicus / Mucor psychrophilus / Mucor racemosus f. sphaerosporus / Mucor strictus / Mucor zonatus / Rhizomucor pusillus / Rhizopus microsporus var. rhizopodiformis: 4-nitrophenyl beta-D-glucopyranoside + H2O -> 4-nitrophenol + D-glucopyranose [Tako 2010]
Inhibitors (-) in Mucor indicus / Mucor janssenii / Mucor lusitanicus / Mucor microsporus / Mucor minutus / Mucor nederlandicus / Mucor psychrophilus / Mucor racemosus f. sphaerosporus / Mucor strictus / Mucor zonatus / Rhizomucor pusillus / Rhizopus microsporus var. rhizopodiformis: D-glucose (strong inhibitor) [Tako 2010]
Localisation in Mucor indicus / Mucor janssenii / Mucor lusitanicus / Mucor microsporus / Mucor minutus / Mucor nederlandicus / Mucor psychrophilus / Mucor racemosus f. sphaerosporus / Mucor strictus / Mucor zonatus / Rhizomucor pusillus / Rhizopus microsporus var. rhizopodiformis: extracellular [Tako 2010]
Names used in Mucor indicus / Mucor janssenii / Mucor lusitanicus / Mucor microsporus / Mucor minutus / Mucor nederlandicus / Mucor psychrophilus / Mucor racemosus f. sphaerosporus / Mucor strictus / Mucor zonatus / Rhizomucor pusillus / Rhizopus microsporus var. rhizopodiformis: beta-D-glucoside glucohydrolase [Tako 2010]

Protein in Thermofilum pendens DSM 2475: Tpen_1494 (A1S0B1) [Li 2012]
Substrates and products in Thermofilum pendens DSM 2475: 4-nitrophenyl beta-D-glucopyranoside + H2O -> 4-nitrophenol + beta-D-glucose (when the enzyme iss incubated with 4-nitrophenyl-beta-D-glucopyranoside in the presence of ethanol and propanol, the glucose moiety is transferred to acceptor alcohols) [Li 2012]; 4-O-alpha-D-mannopyranosyl-D-mannopyranose + H2O -> 2 D-mannose [Li 2012]; cellobiose + H2O -> 2 beta-D-glucose [Li 2012]; genistin + H2O -> beta-D-glucose + genistein (genistin solubilized in 10-40% dimethylsulfoxide is hydrolyzed to genistein with nearly 99% conversion, indicating that high concentrations of the water-insoluble isoflavone glycoside can be treated by the enzyme) [Li 2012]

Protein in Fervidobacterium islandicum: studied in [Singhania 2013]
Cloning in Fervidobacterium islandicum: expressed in Escherichia coli [Singhania 2013]
Application in Fervidobacterium islandicum: industry (beta-glucosidase is a key enzyme involved in sugar-enzyme platform for fuel ethanol production from lignocellulosic biomass) [Singhania 2013]
Names used in Fervidobacterium islandicum: beta-D-glucoside glucohydrolase [Singhania 2013]; Bgl [Singhania 2013]

Protein in Fomitopsis sp. RCK2010: studied in [Singhania 2013]
Natural substrates and products in Fomitopsis sp. RCK2010: wheat bran + H2O -> ? [Singhania 2013]
Application in Fomitopsis sp. RCK2010: industry (beta-glucosidase is a key enzyme involved in sugar-enzyme platform for fuel ethanol production from lignocellulosic biomass) [Singhania 2013]
Names used in Fomitopsis sp. RCK2010: beta-D-glucoside glucohydrolase [Singhania 2013]; Bgl [Singhania 2013]

Protein in Penicillium sp. LMI01: studied in [Santa-Rosa 2018]
Specific activity in Penicillium sp. LMI01: 1345 µmol/min/mg (pH 4.8, 50°C) [Santa-Rosa 2018]
Localisation in Penicillium sp. LMI01: extracellular [Santa-Rosa 2018]
pH optimum in Penicillium sp. LMI01: 6 [Santa-Rosa 2018]
Temperature optimum in Penicillium sp. LMI01: 60 °C [Santa-Rosa 2018]

Protein in Thermotoga neapolitana DSM 4359: gghA (B9K7M5) (cf. EC 3.2.1.74) [Kulkarni 2017]
Substrates and products in Thermotoga neapolitana DSM 4359: 4-nitrophenyl beta-D-glucopyranoside + H2O -> 4-nitrophenol + beta-D-glucose [Kulkarni 2017]; daidzein-7-O-beta-D-glucopyranoside + H2O -> daidzein + D-glucose [Kulkarni 2017]; quercetin 3,4'-O-di-beta-D-glucopyranoside + 2 H2O -> quercetin + 2 D-glucose [Kulkarni 2017]; quercetin 3-O-beta-D-glucopyranoside + H2O -> quercetin + D-glucose [Kulkarni 2017]

Protein in Thermoascus aurantiacus IFO9748: studied in [Hu 2018]
Substrates and products in Thermoascus aurantiacus IFO9748: 4-nitrophenyl beta-D-glucoside + H2O -> 4-nitrophenol + beta-D-glucose [Hu 2018]; daidzin + H2O -> daidzein + D-glucose [Hu 2018]; genistin + H2O -> genistein + D-glucose [Hu 2018]; glycitin + H2O -> glycitin aglycone + D-glucose [Hu 2018]

Protein in Dictyostelium discoideum: studied in [Bush 1994]
Localisation in Dictyostelium discoideum: lysosome [Bush 1994]
Source tissue in Dictyostelium discoideum: genomic library [Bush 1994]
Molecular weight in Dictyostelium discoideum: 94000 Da (SDS-PAGE) [Bush 1994]

Protein in Thermomyces dupontii CBS 236.58: studied in [Nakkharat 2006]
Substrates and products in Thermomyces dupontii CBS 236.58: 2-nitrophenyl beta-D-galactopyranoside + H2O -> 2-nitrophenol + beta-D-galactose [Nakkharat 2006]; 2-nitrophenyl beta-D-glucopyranoside + H2O -> 2-nitrophenol + beta-D-glucose [Nakkharat 2006]; the enzyme shows significant transglucosylation activity, resulting in formation of e.g. galactooligosaccharides with lactose as acceptor, and is active with galactosides, overview [Nakkharat 2006]

Protein in Melanocarpus sp. MTCC 3922: thermophilic fungus [Kaur 2007]
Substrates and products in Melanocarpus sp. MTCC 3922: 4-nitrophenyl beta-D-cellobioside + 2 H2O -> 4-nitrophenol + 2 beta-D-glucose (low activity) [Kaur 2007]; 4-nitrophenyl beta-D-glucopyranoside + H2O -> 4-nitrophenol + beta-D-glucose [Kaur 2007]; the enzyme exhibits transglycosylation activity with methanol as acceptor [Kaur 2007]

Protein in Shewanella sp.: bgl (A1EH92), bgl (Q45FX7) (bgl (A1EH92): able to grow at 4-20°C using beta-glycoside substrates such as cellobiose, as carbon source; bgl (Q45FX7): able to grow at 4-20°C using beta-glycoside substrates such as cellobiose, as carbon source) [Cristobal 2008]
Subunits in Shewanella sp.: x * 32197, calculated [Cristobal 2008]
Molecular weight in Shewanella sp.: 32197 Da (x * 32197, calculated) [Cristobal 2008]
Temperature optimum in Shewanella sp.: 37 °C [Cristobal 2008]

Protein in Aspergillus niger ASKU28: studied in [Thongpoo 2013]
Natural substrates and products in Aspergillus niger ASKU28: cellobiose + H2O -> 2 beta-D-glucose [Thongpoo 2013]
Substrates and products in Aspergillus niger ASKU28: 2,4-dinitrophenyl beta-D-glucoside + H2O -> ? [Thongpoo 2013]; 4-nitrophenyl beta-D-glucoside + H2O -> 4-nitrophenol + beta-D-glucose [Thongpoo 2013]

Protein in Aspergillus fumigatus Z5: studied in [Sorensen 2013, Singhania 2013]
Natural substrates and products in Aspergillus fumigatus Z5: cellobiose + H2O -> 2 beta-D-glucose [Singhania 2013]
Substrates and products in Aspergillus fumigatus Z5: 4-nitrophenyl beta-D-glucopyranoside + H2O -> 4-nitrophenol + D-glucopyranose [Sorensen 2013]; cellobiose + H2O -> 2 beta-D-glucose [Sorensen 2013]

Protein in Trichoderma atroviride: studied in [Singhania 2013]
Application in Trichoderma atroviride: industry (beta-glucosidase is a key enzyme involved in sugar-enzyme platform for fuel ethanol production from lignocellulosic biomass) [Singhania 2013]
Names used in Trichoderma atroviride: beta-D-glucoside glucohydrolase [Singhania 2013]; Bgl [Singhania 2013]

Protein in Weissella cibaria 37: I6TNE2 [Lee 2012]
Substrates and products in Weissella cibaria 37: 4-nitrophenyl beta-D-glucopyranoside + H2O -> 4-nitrophenol + D-glucopyranose [Lee 2012]; carboxymethyl cellulose + H2O -> ? [Lee 2012]; cellobiose + H2O -> ? [Lee 2012]

Protein in Thermomyces lanuginosus SSBP: studied in [Lin 1999b]
Substrates and products in Thermomyces lanuginosus SSBP: 4-nitrophenyl beta-D-glucopyranoside + H2O -> 4-nitrophenol + D-glucose [Lin 1999b]; cellobiose + H2O -> 2 D-glucose [Lin 1999b]; enzyme requires glucoside substrates containing a terminal, non-reducing beta-D-glucose residue. Enzyme exhibited little, but significant alpha-D-glucosidase activity and is capable of hydrolysing beta-1,6-linked diglucosides and gentiobiose [Lin 1999b]

Protein in Lactiplantibacillus plantarum: studied in [Gouripur 2017, Pino 2019]
Expression in Lactiplantibacillus plantarum: up-regulated (optimum conditions for beta-glucosidase production are at 37°C, pH 6.5 in the MRS medium. Presence of maltose, tryptone, MnSO4, propanol, 0.2% NaCl and alanine increase the yield of enzyme) [Gouripur 2017]
Localisation in Lactiplantibacillus plantarum: intracellular [Gouripur 2017]
Application in Lactiplantibacillus plantarum: food industry (the enzyme is used for fermentation of Sicilian table olives) [Pino 2019]

Protein in Anoxybacillus flavithermus subsp. yunnanensis E13T: S5U834 [Liu 2017]
Substrates and products in Anoxybacillus flavithermus subsp. yunnanensis E13T: 2-nitrophenyl beta-D-glucopyranoside + H2O -> 2-nitrophenol + beta-D-glucose (51% of the activity with 4-nitrophenyl beta-D-glucopyranoside) [Liu 2017]; 4-nitrophenyl beta-D-glucopyranoside + H2O -> 4-nitrophenol + beta-D-glucose [Liu 2017]; cellobiose + H2O -> 2 D-glucose (17.5% of the activity with 4-nitrophenyl beta-D-glucopyranoside) [Liu 2017]

Protein in Littorina sitkana: studied in [Silchenko 2017]
Substrates and products in Littorina sitkana: 4-nitrophenyl beta-D-glucopyranoside + H2O -> 4-nitrophenol + beta-D-glucopyranose [Silchenko 2017]
Inhibitors (-) in Littorina sitkana: the enzyme is inhibited by metabolites in the aqueous ethanol extract of Fucus evanescens [Silchenko 2017]
Names used in Littorina sitkana: G-II [Silchenko 2017]

Protein in Saccharomyces cerevisiae AL41: isolated from sicilian wine and must [Barbagallo 2004]
Substrates and products in Saccharomyces cerevisiae AL41: 4-nitrophenyl beta-D-glucopyranoside + H2O -> 4-nitrophenol + D-glucopyranose [Barbagallo 2004]; 4-nitrophenyl beta-D-glucopyranoside + H2O -> 4-nitrophenol + beta-D-glucose (hydrolysis of beta-linkages) [Barbagallo 2004]

Protein in Wickerhamomyces anomalus AL112: isolated from sicilian wine and must [Barbagallo 2004]
Substrates and products in Wickerhamomyces anomalus AL112: 4-nitrophenyl beta-D-glucopyranoside + H2O -> 4-nitrophenol + D-glucopyranose [Barbagallo 2004]; 4-nitrophenyl beta-D-glucopyranoside + H2O -> 4-nitrophenol + beta-D-glucose [Barbagallo 2004]

Protein in Saccharomyces cerevisiae UCLM 325: wine yeast [Villena 2007]
Substrates and products in Saccharomyces cerevisiae UCLM 325: cellobiose + H2O -> 2 beta-D-glucose [Villena 2007]; the enzyme shows highest activity with mono-beta-D-glycosides [Villena 2007]

Protein in Gelatoporia subvermispora CS-1: studied in [Magalhaes 2006]
Natural substrates and products in Gelatoporia subvermispora CS-1: cellobiose + H2O -> 2 beta-D-glucose [Magalhaes 2006]
Substrates and products in Gelatoporia subvermispora CS-1: 4-nitrophenyl beta-D-glucopyranoside + H2O -> 4-nitrophenol + beta-D-glucose [Magalhaes 2006]

Protein in Penicillium brasilianum IBT 20888: bgl1 (A5A4M8) [Krogh 2010]
Substrates and products in Penicillium brasilianum IBT 20888: 4-nitrophenyl beta-D-glucopyranoside + H2O -> 4-nitrophenol + D-glucopyranose [Krogh 2010]; cellobiose + H2O -> 2 beta-D-glucose (BGL has significant lower affinity for cellobiose compared with 4-nitrophenyl-beta-D-glucopyranoside) [Krogh 2010]

Protein in Trichoderma reesei CL847: studied in [Chauve 2010]
Substrates and products in Trichoderma reesei CL847: 4-nitrophenyl beta-D-glucopyranoside + H2O -> 4-nitrophenol + D-glucopyranose [Chauve 2010]; cellobiose + H2O -> 2 beta-D-glucose [Chauve 2010]

Protein in Aspergillus fischeri NRRL181 / Aspergillus niger NRRL 599 / Aspergillus terreus NRRL 265 / Fomitopsis palustris FFPRI 0507 / Phoma sp. KCTC11825BP / Talaromyces funiculosus NCL1 / Trichoderma koningii AS3.2774: studied in [Sorensen 2013]
Substrates and products in Aspergillus fischeri NRRL181 / Aspergillus niger NRRL 599 / Aspergillus terreus NRRL 265 / Fomitopsis palustris FFPRI 0507 / Phoma sp. KCTC11825BP / Talaromyces funiculosus NCL1 / Trichoderma koningii AS3.2774: 4-nitrophenyl beta-D-glucopyranoside + H2O -> 4-nitrophenol + D-glucopyranose [Sorensen 2013]; cellobiose + H2O -> 2 beta-D-glucose [Sorensen 2013]

Protein in Cellulomonas biazotea ATCC 486: cba3 (G1C1T5) (gene cba3) [Chan 2012]
Natural substrates and products in Cellulomonas biazotea ATCC 486: cellobiose + H2O -> 2 beta-D-glucose [Chan 2012]
Substrates and products in Cellulomonas biazotea ATCC 486: 4-nitrophenyl beta-D-glucopyranoside + H2O -> 4-nitrophenol + beta-D-glucose [Chan 2012]

Protein in Penicillium citrinum YS40-5: studied in [Ng 2010]
Substrates and products in Penicillium citrinum YS40-5: 4-nitrophenyl beta-D-glucopyranoside + H2O -> 4-nitrophenol + D-glucose [Ng 2010]; cellobiose + H2O -> 2 D-glucose [Ng 2010]

Protein in [Humicola] grisea var. thermoidea IFO 9854: studied in [Takashima 1996]
Substrates and products in [Humicola] grisea var. thermoidea IFO 9854: 4-nitrophenyl alpha-D-glucopyranoside + H2O -> 4-nitrophenol + D-glucose [Takashima 1996]; beta-glucosidases show poor activity on 4-nitrophenyl beta-D-cellobioside or cellooligosaccharides [Takashima 1996]

Protein in Halothermothrix orenii DSM 9562: Hore_15280 (B8CYA8) [Hassan 2016]
Substrates and products in Halothermothrix orenii DSM 9562: cellobiose + H2O -> 2 beta-D-glucose [Hassan 2016]; lactose + H2O -> D-glucose + D-galactose [Hassan 2016]

Protein in Pseudomonas lutea: studied in [Tiwari 2016]
Application in Pseudomonas lutea: degradation (enzyme shows synergistic effects when commercial cellulase when is supplemented with the crude beta-glucosidase leading to improved sugar release of up to 548.4 mg/gds from paddy straw at 40°C) [Tiwari 2016]; synthesis (the optimal medium composition for beta-glucosidase production is 2.99% (w/v) bagasse, 0.33% (w/v) yeast extract, 0.38% (w/v) Triton X-100, 0.39% (w/v) NaNO3, and pH 8.0 at 30°C. Large-scale production in 7-l stirred tank bioreactor results in beta-glucosidase production of up to 23.29 IU/g within 80 h of incubation) [Tiwari 2016]

Protein in Agrobacterium tumefaciens 5A: H0HC94 [Goswami 2017]
Substrates and products in Agrobacterium tumefaciens 5A: 4-nitrophenyl beta-D-glucopyranoside + H2O -> nitrophenol + D-glucose [Goswami 2017]; cellobiose + H2O -> 2 D-glucose [Goswami 2017]

Protein in Thermothelomyces thermophilus M.7.7: studied in [Bonfa 2018]
Substrates and products in Thermothelomyces thermophilus M.7.7: 4-nitrophenyl beta-D-glucopyranoside + H2O -> 4-nitrophenol + beta-D-glucopyranose [Bonfa 2018]; cellobiose + H2O -> 2 beta-D-glucose [Bonfa 2018]

Protein in Aspergillus pulverulentus YM-80: isolated from soil [Mase 2004]
Substrates and products in Aspergillus pulverulentus YM-80: the enzyme is active with a broad range of beta-linked glucosides, but not with alpha-linked saccharides, the enzyme hydrolyses some isoflavones to aglycone and beta-D-glucose, but shows no hydrolysis of isoflavones with 6''-O-acetyl and 6''-O-malonyl glucosides [Mase 2004]

Protein in Lacticaseibacillus casei 2607: studied in [Otieno 2007]
Substrates and products in Lacticaseibacillus casei 2607: 4-nitrophenyl beta-D-glucopyranoside + H2O -> 4-nitrophenol + beta-D-glucose [Otieno 2007]

Protein in Aureobasidium pullulans ER-16 / Thermoascus aurantiacus 179-5: studied in [Leite 2007]
Natural substrates and products in Aureobasidium pullulans ER-16 / Thermoascus aurantiacus 179-5: an important enzyme of the cellulolytic complex necessary for the complete degrading of cellulose [Leite 2007]

Organism in unnamed organism: Marinovum algicola [Lafay 1995]; ATCC 51441, ATCC 51442, and ATCC 51440 [Lafay 1995]

Protein in Bifidobacterium animalis subsp. lactis: studied in [Donkor 2008]
Application in Bifidobacterium animalis subsp. lactis: nutrition (use of Bifidobacterium lactis for fermentation of soymilk. Beta-glucosidase produced by Bifidobacterium lactis hydrolyzes isoflavone beta-glycosides to isoflavone aglycones resulting in significant decrease in the concentration of beta-glycosides and likely in improvement of he biological functionality of soymilk) [Donkor 2008]

Protein in Saccharolobus shibatae DSM 5389: studied in [Synowiecki 2006]
Substrates and products in Saccharolobus shibatae DSM 5389: 2-nitrophenyl beta-D-galactopyranoside + H2O -> 2-nitrophenol + beta-D-galactose [Synowiecki 2006]

Protein in Stereum hirsutum SKU512: studied in [Ramachandran 2013]
Natural substrates and products in Stereum hirsutum SKU512: cellobiose + H2O -> 2 beta-D-glucose [Ramachandran 2013]

Protein in Aspergillus fumigatus M.7.1: studied in [Moretti 2012]
Substrates and products in Aspergillus fumigatus M.7.1: 4-nitrophenyl beta-D-glucopyranoside + H2O -> 4-nitrophenol + D-glucose [Moretti 2012]

Protein in Thermotoga petrophila RUK-10: studied in [Zhang 2017]
Substrates and products in Thermotoga petrophila RUK-10: cellobiose + H2O -> 2 D-glucose [Zhang 2017]

Protein in Bacillus subtilis RA10: studied in [Tiwari 2017]
Substrates and products in Bacillus subtilis RA10: 4-nitrophenyl beta-D-glucopyranoside + H2O -> 4-nitrophenol + beta-D-glucose [Tiwari 2017]

Protein in Cerrena unicolor VKM F-3196: studied in [Lisov 2018]
Substrates and products in Cerrena unicolor VKM F-3196: cellobiose + H2O -> D-glucose [Lisov 2018]

Substrates and products in Rhizobium leguminosarum 4S: 4-nitrophenyl beta-D-glucopyranoside + H2O -> 4-nitrophenol + D-glucopyranose [Abe 1982]

Names used in Marinovum algicola: esculinase [Lafay 1995]

Protein in Kluyveromyces marxianus NBRC1777: P07337 [Yoshida 2009]

Protein in Aspergillus sp. MT-0204: studied in [Qi 2009]

Names used in Sulfolobus acidocaldarius: SA-bglu [Shin 2013]

Protein in Thermothielavioides terrestris C464: studied in [Breuil 1986]

Protein in Thermomyces dupontii Ax4: studied in [Mallek-Fakhfakh 2017]

Protein in Thermothelomyces thermophilus JCP 1-4: studied in [de Cassia Pereira 2015]

Protein in Lactiplantibacillus plantarum LSP-24: studied in [Gouripur 2017]

Protein in Pseudomonas lutea BG8: studied in [Tiwari 2016]

Protein in Lactiplantibacillus plantarum F3.3: studied in [Pino 2019]

References:
[Abe 1982] Abe, M.; Higashi, S. beta-Glucosidase and beta-galactosidase from the periplasmic space of Rhizobium trifolii cells (1982), J. Gen. Appl. Microbiol., 28, 551-562.
[Bush 1994] Bush, J.; Richardson, J.; Cardelli, J. Molecular cloning and characterization of the full-length cDNA encoding the developmentally regulated lysosomal enzyme beta-glucosidase in Dictyostelium discoideum (1994), J. Biol. Chem., 269, 1468-1476.
[Barbagallo 2004] Barbagallo, R.N.; Spagna, G.; Palmeri, R.; Restuccia, C.; Giudici, P. Selection, characterization and comparison of beta-glucosidase from mould and yeasts employable for enological applications (2004), Enzyme Microb. Technol., 35, 58-66.
[Mase 2004] Mase, T.; Mori, S.; Yokoe, M. Purification, characterization, and a potential application of beta-glucosidase from Aspergillus pulverulentus YM-80 (2004), J. Appl. Glycosci., 51, 211-216.
[Nakkharat 2006] Nakkharat, P.; Haltrich, D. Purification and characterisation of an intracellular enzyme with beta-glucosidase and beta-galactosidase activity from the thermophilic fungus Talaromyces thermophilus CBS 236.58 (2006), J. Biotechnol., 123, 304-313.
[Kaur 2007] Kaur, J.; Chadha, B.S.; Kumar, B.A.; Kaur, G.S.; Saini, H.S. Purification and characterization of beta-glucosidase from Melanocarpus sp. MTCC 3922 (2007), Electron. J. Biotechnol., 10, 260-270.
[Villena 2007] Villena, M.A.; Iranzo, J.F.; Perez, A.I. beta-Glucosidase activity in wine yeasts: application in enology (2007), Enzyme Microb. Technol., 40, 420-425.
[Magalhaes 2006] Magalhaes, P.O.; Ferraz, A.; Milagres, A.F. Enzymatic properties of two beta-glucosidases from Ceriporiopsis subvermispora produced in biopulping conditions (2006), J. Appl. Microbiol., 101, 480-486.
[Otieno 2007] Otieno, D.O.; Shah, N.P. Endogenous beta-glucosidase and beta-galactosidase activities from selected probiotic micro-organisms and their role in isoflavone biotransformation in soymilk (2007), J. Appl. Microbiol., 103, 910-917.
[Leite 2007] Leite, R.S.; Gomes, E.; da Silva, R. Characterization and comparison of thermostability of purified beta-glucosidases from a mesophilic Aureobasidium pullulans and a thermophilic Thermoascus aurantiacus (2007), Process Biochem., 42, 1101-1106.
[Matsuura 2009] Matsuura, K.; Yashiro, T.; Shimizu, K.; Tatsumi, S.; Tamura, T. Cuckoo fungus mimics termite eggs by producing the cellulose-digesting enzyme beta-glucosidase (2009), Curr. Biol., 19, 30-36.
[Lafay 1995] Lafay, B.; Ruimy, R.; de Traubenberg, C.R.; Breittmayer, V.; Gauthier, M.J.; Christen, R. Roseobacter algicola sp. nov., a new marine bacterium isolated from the phycosphere of the toxin-producing dinoflagellate Prorocentrum lima (1995), Int. J. Syst. Bacteriol., 45, 290-296.
[Cristobal 2008] Cristobal, H.A.; Breccia, J.D.; Abate, C.M. Isolation and molecular characterization of Shewanella sp. G5, a producer of cold-active beta-D-glucosidases (2008), J. Basic Microbiol., 48, 16-24.
[Donkor 2008] Donkor, O.N.; Shah, N.P. Production of beta-glucosidase and hydrolysis of isoflavone phytoestrogens by Lactobacillus acidophilus, Bifidobacterium lactis, and Lactobacillus casei in soymilk (2008), J. Food Sci., 73, M15-M20.
[Tako 2010] Tako, M.; Farkas, E.; Lung, S.; Krisch, J.; Vagvoelgyi, C.; Papp, T. Identification of acid- and thermotolerant extracellular beta-glucosidase activities in Zygomycetes fungi (2010), Acta Biol. Hung., 61, 101-110.
[Yoshida 2009] Yoshida, E.; Hidaka, M.; Fushinobu, S.; Koyanagi, T.; Minami, H.; Tamaki, H.; Kitaoka, M.; Katayama, T.; Kumagai, H. Purification, crystallization and preliminary X-ray analysis of beta-glucosidase from Kluyveromyces marxianus NBRC1777 (2009), Acta Crystallogr. Sect. F, 65, 1190-1192.
[Qi 2009] Qi, B.; Wang, L.; Liu, X. Purification and characterization of beta-glucosidase from newly isolated Aspergillus sp. MT-0204 (2009), Afr. J. Biotechnol., 8, 2367-2374.
[Krogh 2010] Krogh, K.B.; Harris, P.V.; Olsen, C.L.; Johansen, K.S.; Hojer-Pedersen, J.; Borjesson, J.; Olsson, L. Characterization and kinetic analysis of a thermostable GH3 beta-glucosidase from Penicillium brasilianum (2010), Appl. Microbiol. Biotechnol., 86, 143-154.
[Chauve 2010] Chauve, M.; Mathis, H.; Huc, D.; Casanave, D.; Monot, F.; Lopes Ferreira, N. Comparative kinetic analysis of two fungal beta-glucosidases (2010), Biotechnol. Biofuels, 3, 3-3.
[Synowiecki 2006] Synowiecki, J.; Wolosowska, S. Immobilization of thermostable beta-glucosidase from Sulfolobus shibatae by cross-linking with transglutaminase (2006), Enzyme Microb. Technol., 39, 1417-1422.
[Shin 2013] Shin, K.C.; Oh, H.J.; Kim, B.J.; Oh, D.K. Complete conversion of major protopanaxadiol ginsenosides to compound K by the combined use of alpha-L-arabinofuranosidase and beta-galactosidase from Caldicellulosiruptor saccharolyticus and beta-glucosidase from Sulfolobus acidocaldarius (2013), J. Biotechnol., 167, 33-40.
[Li 2012] Li, D.; Li, X.; Dang, W.; Tran, P.L.; Park, S.H.; Oh, B.C.; Hong, W.S.; Lee, J.S.; Park, K.H. Characterization and application of an acidophilic and thermostable beta-glucosidase from Thermofilum pendens (2012), J. Biosci. Bioeng., 115, 490-496.
[Thongpoo 2013] Thongpoo, P.; McKee, L.S.; Araujo, A.C.; Kongsaeree, P.T.; Brumer, H. Identification of the acid/base catalyst of a glycoside hydrolase family 3 (GH3) beta-glucosidase from Aspergillus niger ASKU28 (2013), Biochim. Biophys. Acta, 1830, 2739-2749.
[Sorensen 2013] Sorensen, A.; Luebeck, M.; Luebeck, P.S.; Ahring, B.K. Fungal beta-glucosidases: a bottleneck in industrial use of lignocellulosic materials (2013), Biomolecules, 3, 612-631.
[Singhania 2013] Singhania, R.R.; Patel, A.K.; Sukumaran, R.K.; Larroche, C.; Pandey, A. Role and significance of beta-glucosidases in the hydrolysis of cellulose for bioethanol production (2013), Biores. Technol., 127, 500-507.
[Lee 2012] Lee, K.W.; Han, N.S.; Kim, J.H. Purification and characterization of beta-glucosidase from Weissella cibaria 37 (2012), J. Microbiol. Biotechnol., 22, 1705-1713.
[Ramachandran 2013] Ramachandran, P.; Nguyen, N.P.; Choi, J.H.; Kang, Y.C.; Jeya, M.; Lee, J.K. Optimization of beta-glucosidase production by a strain of Stereum hirsutum and its application in enzymatic saccharification (2013), J. Microbiol. Biotechnol., 23, 351-356.
[Chan 2012] Chan, A.; Wang, Y.; Ng, K.; Fu, Z.; Wong, W. Cloning and characterization of a novel cellobiase gene, cba3, encoding the first known beta-glucosidase of glycoside hydrolase family 1 of Cellulomonas biazotea (2012), Gene, 493, 52-61.
[Ng 2010] Ng, I.; Li, C.; Chan, S.; Chir, J.; Chen, P.; Tong, C.; Yu, S.; Ho, T. High-level production of a thermoacidophilic beta-glucosidase from Penicillium citrinum YS40-5 by solid-state fermentation with rice bran (2010), Biores. Technol., 101, 1310-1317 .
[Takashima 1996] Takashima, S.; Nakamura, A.; Masaki, H.; Uozumi, T. Purification and characterization of cellulases from Humicola grisea (1996), Biosci. Biotechnol. Biochem., 60, 77-82 .
[Lin 1999b] Lin, J.; Pillay, B.; Singh, S. Purification and biochemical characteristics of beta-D-glucosidase from a thermophilic fungus, Thermomyces lanuginosus-SSBP (1999), Biotechnol. Appl. Biochem., 30, 81-87 .
[Breuil 1986] Breuil, C.; Wojtczak, G.; Saddler, J. Production and localization of cellulases and beta-glucosidase from the thermophilic fungus Thielavia terrestris (1986), Biotechnol. Lett., 8, 673-676 .
[Moretti 2012] Moretti, M.M.; Bocchini-Martins, D.A.; Silva, R.D.; Rodrigues, A.; Sette, L.D.; Gomes, E. Selection of thermophilic and thermotolerant fungi for the production of cellulases and xylanases under solid-state fermentation (2012), Braz. J. Microbiol., 43, 1062-1071 .
[Mallek-Fakhfakh 2017] Mallek-Fakhfakh, H.; Fakhfakh, J.; Walha, K.; Hassairi, H.; Gargouri, A.; Belghith, H. Enzymatic hydrolysis of pretreated Alfa fibers (Stipa tenacissima) using beta-D-glucosidase and xylanase of Talaromyces thermophilus from solid-state fermentation (2017), Int. J. Biol. Macromol., 103, 543-553 .
[de Cassia Pereira 2015] de Cassia Pereira, J.; Paganini Marques, N.; Rodrigues, A.; Brito de Oliveira, T.; Boscolo, M.; da Silva, R.; Gomes, E.; Bocchini Martins, D.A. Thermophilic fungi as new sources for production of cellulases and xylanases with potential use in sugarcane bagasse saccharification (2015), J. Appl. Microbiol., 118, 928-939 .
[Zhang 2017] Zhang, Z.; Wang, M.; Gao, R.; Yu, X.; Chen, G. Synergistic effect of thermostable beta-glucosidase TN0602 and cellulase on cellulose hydrolysis (2017), 3 Biotech, 7, 54 .
[Hassan 2016] Hassan, N.; Geiger, B.; Gandini, R.; Patel, B.; Kittl, R.; Haltrich, D.; Nguyen, T.; Divne, C.; Tan, T. Engineering a thermostable Halothermothrix orenii beta-glucosidase for improved galacto-oligosaccharide synthesis (2016), Appl. Microbiol. Biotechnol., 100, 3533-3543 .
[Gouripur 2017] Gouripur, G.; Kaliwal, B. Screening and optimization of beta-glucosidase producing newly isolated Lactobacillus plantarum strain LSP-24 from colostrum milk (2017), Biocatal. Agricult. Biotechnol., 11, 89-96 .
[Tiwari 2016] Tiwari, R.; Pranaw, K.; Singh, S.; Nain, P.; Shukla, P.; Nain, L. Two-step statistical optimization for cold active beta-glucosidase production from Pseudomonas lutea BG8 and its application for improving saccharification of paddy straw (2016), Biotechnol. Appl. Biochem., 63, 659-668 .
[Tiwari 2017] Tiwari, R.; Singh, P.; Singh, S.; Nain, P.; Nain, L.; Shukla, P. Bioprospecting of novel thermostable beta-glucosidase from Bacillus subtilis RA10 and its application in biomass hydrolysis (2017), Biotechnol. Biofuels, 10, 246 .
[Liu 2017] Liu, Y.; Li, R.; Wang, J.; Zhang, X.; Jia, R.; Gao, Y.; Peng, H. Increased enzymatic hydrolysis of sugarcane bagasse by a novel glucose- and xylose-stimulated beta-glucosidase from Anoxybacillus flavithermus subsp. yunnanensis E13T (2017), BMC Biochem., 18, 004 .
[Santa-Rosa 2018] Santa-Rosa, P.; Souza, A.; Roque, R.; Andrade, E.; Astolfi-Filho, S.; Mota, A.; Nunes-Silva, C. Production of thermostable beta-glucosidase and CMCase by Penicillium sp. LMI01 isolated from the Amazon region (2018), Electron. J. Biotechnol., 31, 84-92 .
[Goswami 2017] Goswami, S.; Das, S.; Datta, S. Understanding the role of residues around the active site tunnel towards generating a glucose-tolerant beta-glucosidase from Agrobacterium tumefaciens 5A (2017), Protein Eng. Des. Sel., 30, 523-530 .
[Kulkarni 2017] Kulkarni, T.; Khan, S.; Villagomez, R.; Mahmood, T.; Lindahl, S.; Logan, D.; Linares-Pasten, J.; Nordberg Karlsson, E. Crystal structure of beta-glucosidase 1A from Thermotoga neapolitana and comparison of active site mutants for hydrolysis of flavonoid glucosides (2017), Proteins, 85, 872-884 .
[Bonfa 2018] Bonfa, E.; de Souza Moretti, M.; Gomes, E.; Bonilla-Rodriguez, G. Biochemical characterization of an isolated 50kDa beta-glucosidase from the thermophilic fungus Myceliophthora thermophila M.7.7 (2018), Biocatal. Agricult. Biotechnol., 13, 311-318 .
[Hu 2018] Hu, S.; Wang, D.; Hong, J. A simple method for beta-glucosidase immobilization and its application in soybean isoflavone glycosides hydrolysis (2018), Biotechnol. Bioprocess Eng., 23, 39-48 .
[Silchenko 2017] Silchenko, A.; Imbs, T.; Zvyagintseva, T.; Fedoreyev, S.; Ermakova, S. Brown alga metabolites - inhibitors of marine organism fucoidan hydrolases (2017), Chem. Nat. Compd., 53, 345-350 .
[Pino 2019] Pino, A.; Vaccalluzzo, A.; Solieri, L.; Romeo, F.V.; Todaro, A.; Caggia, C.; Arroyo-Lopez, F.N.; Bautista-Gallego, J.; Randazzo, C.L. Effect of sequential inoculum of beta-glucosidase positive and probiotic strains on brine fermentation to obtain low salt sicilian table olives (2019), Front. Microbiol., 10, 174 .
[Lisov 2018] Lisov, A.V.; Belova, O.V.; Vinokurova, N.G.; Semashko, T.V.; Lobanok, A.G.; Leontievsky, A.A. Transformation of cellobiose during the interaction of cellobiose dehydrogenase and beta-glucosidase of Cerrena unicolor (2018), J. Basic Microbiol., 58, 322-330 .